Pathway figure: Monolignol biosynthetic pathway with putative deamidation/glycosylated enzymes highlighted in red
Paper: N-linked Glycosite Profiling and Use of Skyline as a Platform for Characterization and Relative Quantification of Glycans in Differentiating Xylem of Populus trichocarpa. Philip L. Loziuk, et al. Anal Bioanal Chem. ;409(2):487-497. PMC5209793, F2

Caption: Monolignol biosynthetic pathway with putative deamidation/glycosylated enzymes highlighted in red. Adapted from Wang et al. Plant Cell 2014, 3: 894–914 and Shuford et al. J. Proteome Res. 2012, 11:3390–3404.
